Organism: Gallus gallus

Ligands in cell-cell communication lists:
1. ADAM10: listed by ConnectomeDB2025; inferred from the human pair; PMID 16239146, 19823572
2. EFNA2 (Ephrin-A2): listed by ConnectomeDB2025; PMID 22568954, 9751130
3. EFNA5 (Ephrin-A5): listed by ConnectomeDB2025; PMID 20697431, 22568954, 25993310, 9245480, 9751130
4. EFNB2: listed by ConnectomeDB2025; inferred from the human pair; PMID 8559144

Receptor: EPHA3
Protein name: Ephrin type-A receptor 3